MNXR137284: Inositolphosphotransferase 1

Reaction: mannose-inositol-P-P-ceramide + 1-Phosphatidyl-myo-inositol = inositol-mannose-P-inositol-P-P-ceramide + H2O
Not balanced or not checked.

The same reaction in each source database:
- ModelSEED rxn13014 (Inositolphosphotransferase 1; IPT1_2): 1-Phosphatidyl-myo-inositol + mannose-inositol-P-P-ceramide = H2O + inositol-mannose-P-inositol-P-P-ceramide
